TMEM72 (Homo sapiens): relations recorded in Comparative Toxicogenomics Database

TMEM72 is affected by 2-palmitoylglycerol [PMID 37199045]; Arsenic [PMID 27838757]; Resveratrol [PMID 23557933]; aflatoxin B1 [PMID 27153756, 32234424]; benzo[a]pyrene [PMID 27901495, 32234424]; permethrin [PMID 37047231]; sunitinib [PMID 31533062]; zoledronic acid [PMID 24714768].